# L-alanine racemase (Alanine racemase, catabolic, dadX, UniProt P29012)

Organism: Escherichia coli K-12
EC: 5.1.1.1

## Function
Isomerizes L-alanine to D-alanine which is then oxidized to pyruvate by DadA.